Triglucosyl-1,2 dimyristoylglycerol (cpd15708) in ModelSEED biochemistry

formula C49H90O20, charge 0, mass 998.0

Formed in:
- UDP-glucose + Diglucosyl-1,2 dimyristoylglycerol <=> UDP + H+ + Triglucosyl-1,2 dimyristoylglycerol (rxn10245)
Consumed in:
- 0.01816 phosphatidylethanolamine ditetradecanoyl + 0.07327 phosphatidylethanolamine dihexadecanoyl + 0.02483 phosphatidylethanolamine dioctadecanoyl + 0.005699 Phosphatidylglycerol ditetradecanoyl + 0.02308 Phosphatidylglycerol dihexadecanoyl + 0.007846 Phosphatidylglycerol dioctadecanoyl + 0.05369 Diisoheptadecanoylphosphatidylethanolamine + 0.1262 Dianteisoheptadecanoylphosphatidylethanolamine + 0.008684 Diisotetradecanoylphosphatidylethanolamine + 0.1459 Diisopentadecanoylphosphatidylethanolamine + 0.2473 Dianteisopentadecanoylphosphatidylethanolamine + 0.0341 Diisohexadecanoylphosphatidylethanolamine + 0.008709 Triglucosyl-1,2 dipalmitoylglycerol + 0.002095 Triglucosyl-1,2 dimyristoylglycerol + 0.003029 Triglucosyl-1,2 distearoylglycerol + 0.006468 Triglucosyl-1,2 diisoheptadecanoylglycerol + 0.0152 Triglucosyl-1,2 dianteisoheptadecanoylglycerol + 0.001002 Triglucosyl-1,2 diisotetradecanoylglycerol + 0.0171 Triglucosyl-1,2 diisopentadecanoylglycerol + 0.02897 Triglucosyl-1,2 dianteisopentadecanoylglycerol + 0.004053 Triglucosyl-1,2 diisohexadecanoylglycerol + 0.01694 Diisoheptadecanoylphosphatidylglycerol + 0.03982 Dianteisoheptadecanoylphosphatidylglycerol + 0.002726 Diisotetradecanoylphosphatidylglycerol + 0.04589 Diisopentadecanoylphosphatidylglycerol + 0.07776 Dianteisopentadecanoylphosphatidylglycerol + 0.01074 Diisohexadecanoylphosphatidylglycerol + 0.01447 Diglucosyl-1,2 dipalmitoylglycerol + 0.003517 Diglucosyl-1,2 dimyristoylglycerol + 0.004989 Diglucosyl-1,2 distearoylglycerol + 0.0107 Diglucosyl-1,2 diisoheptadecanoylglycerol + 0.02515 Diglucosyl-1,2 dianteisoheptadecanoylglycerol + 0.001682 Diglucosyl-1,2 diisotetradecanoylglycerol + 0.02855 Diglucosyl-1,2 diisopentadecanoylglycerol + 0.04838 Diglucosyl-1,2 dianteisopentadecanoylglycerol + 0.006735 Diglucosyl-1,2 diisohexadecanoylglycerol + 0.01119 Monoglucosyl-1,2 dipalmitoylglycerol + 0.00276 Monoglucosyl-1,2 dimyristoylglycerol + 0.003807 Monoglucosyl-1,2 distearoylglycerol + 0.008216 Monoglucosyl-1,2 diisoheptadecanoylglycerol + 0.01931 Monoglucosyl-1,2 dianteisoheptadecanoylglycerol + 0.00132 Monoglucosyl-1,2 diisotetradecanoylglycerol + 0.02224 Monoglucosyl-1,2 diisopentadecanoylglycerol + 0.03768 Monoglucosyl-1,2 dianteisopentadecanoylglycerol + 0.005208 Monoglucosyl-1,2 diisohexadecanoylglycerol + 0.002845 Palmitoyllysylphophatidylglycerol + 0.0006934 Myristoyllysylphophatidylglycerol + 0.0009777 Stearoyllysylphophatidylglycerol + 0.0021 Isoheptadecanoyllysylphophatidylglycerol + 0.004935 Anteisoheptadecanoyllysylphophatidylglycerol + 0.0003316 Isotetradecanoyllysylphophatidylglycerol + 0.005621 Isopentadecanoyllysylphophatidylglycerol + 0.009523 Anteisopentadecanoyllysylphophatidylglycerol + 0.001324 Isohexadecanoyllysylphophatidylglycerol + 0.0005977 Palmitoylcardiolipin (B. subtilis) + 0.0001484 Myristoylcardiolipin (B. subtilis) + 0.0002022 Stearoylcardiolipin (B. subtilis) + 0.0004375 Isoheptadecanoylcardiolipin (B. subtilis) + 0.001028 Anteisoheptadecanoylcardiolipin (B. subtilis) + 0.001192 Isopentadecanoylcardiolipin (B. subtilis) + 0.002019 Anteisopentadecanoylcardiolipin (B. subtilis) + 0.0002781 Isohexadecanoylcardiolipin (B. subtilis) <=> Lipid composition of B. subtilis (rxn10201)
- 0.0115188 Phosphatidylglycerol ditetradecanoyl + 0.0466491 Phosphatidylglycerol dihexadecanoyl + 0.0158583 Phosphatidylglycerol dioctadecanoyl + 0.0176025 Triglucosyl-1,2 dipalmitoylglycerol + 0.00423439 Triglucosyl-1,2 dimyristoylglycerol + 0.00612218 Triglucosyl-1,2 distearoylglycerol + 0.0130731 Triglucosyl-1,2 diisoheptadecanoylglycerol + 0.0307221 Triglucosyl-1,2 dianteisoheptadecanoylglycerol + 0.00202523 Triglucosyl-1,2 diisotetradecanoylglycerol + 0.0345623 Triglucosyl-1,2 diisopentadecanoylglycerol + 0.0585539 Triglucosyl-1,2 dianteisopentadecanoylglycerol + 0.00819188 Triglucosyl-1,2 diisohexadecanoylglycerol + 0.0342389 Diisoheptadecanoylphosphatidylglycerol + 0.0804838 Dianteisoheptadecanoylphosphatidylglycerol + 0.00550976 Diisotetradecanoylphosphatidylglycerol + 0.0927524 Diisopentadecanoylphosphatidylglycerol + 0.157168 Dianteisopentadecanoylphosphatidylglycerol + 0.0217076 Diisohexadecanoylphosphatidylglycerol + 0.0292466 Diglucosyl-1,2 dipalmitoylglycerol + 0.00710852 Diglucosyl-1,2 dimyristoylglycerol + 0.0100837 Diglucosyl-1,2 distearoylglycerol + 0.0216267 Diglucosyl-1,2 diisoheptadecanoylglycerol + 0.0508329 Diglucosyl-1,2 dianteisoheptadecanoylglycerol + 0.00339964 Diglucosyl-1,2 diisotetradecanoylglycerol + 0.057705 Diglucosyl-1,2 diisopentadecanoylglycerol + 0.0977851 Diglucosyl-1,2 dianteisopentadecanoylglycerol + 0.0136127 Diglucosyl-1,2 diisohexadecanoylglycerol + 0.0226171 Monoglucosyl-1,2 dipalmitoylglycerol + 0.00557848 Monoglucosyl-1,2 dimyristoylglycerol + 0.00769467 Monoglucosyl-1,2 distearoylglycerol + 0.0166061 Monoglucosyl-1,2 diisoheptadecanoylglycerol + 0.0390292 Monoglucosyl-1,2 dianteisoheptadecanoylglycerol + 0.00266797 Monoglucosyl-1,2 diisotetradecanoylglycerol + 0.0449513 Monoglucosyl-1,2 diisopentadecanoylglycerol + 0.0761584 Monoglucosyl-1,2 dianteisopentadecanoylglycerol + 0.0105264 Monoglucosyl-1,2 diisohexadecanoylglycerol + 0.00575028 Palmitoyllysylphophatidylglycerol + 0.00140149 Myristoyllysylphophatidylglycerol + 0.00197612 Stearoyllysylphophatidylglycerol + 0.0042445 Isoheptadecanoyllysylphophatidylglycerol + 0.00997457 Anteisoheptadecanoyllysylphophatidylglycerol + 0.000670226 Isotetradecanoyllysylphophatidylglycerol + 0.0113611 Isopentadecanoyllysylphophatidylglycerol + 0.0192478 Anteisopentadecanoyllysylphophatidylglycerol + 0.00267606 Isohexadecanoyllysylphophatidylglycerol + 0.00120806 Palmitoylcardiolipin (B. subtilis) + 0.000299945 Myristoylcardiolipin (B. subtilis) + 0.000408685 Stearoylcardiolipin (B. subtilis) + 0.00088427 Isoheptadecanoylcardiolipin (B. subtilis) + 0.00207778 Anteisoheptadecanoylcardiolipin (B. subtilis) + 0.00240926 Isopentadecanoylcardiolipin (B. subtilis) + 0.00408078 Anteisopentadecanoylcardiolipin (B. subtilis) + 0.000562093 Isohexadecanoylcardiolipin (B. subtilis) <=> Lipid composition of B. subtilis (rxn13568)